EC 2.7.7.38, 3-deoxy-manno-octulosonate cytidylyltransferase (SABIO-RK enzyme)
Other names: CTP:3-deoxy-D-manno-octulosonate cytidylyltransferase; CMP-3-deoxy-D-manno-octulosonate pyrophosphorylase; 2-keto-3-deoxyoctonate cytidylyltransferase; 3-Deoxy-D-manno-octulosonate cytidylyltransferase; CMP-3-deoxy-D-manno-octulosonate synthetase; CMP-KDO synthetase; CTP:CMP-3-deoxy-D-manno-octulosonate cytidylyltransferase; cytidine monophospho-3-deoxy-D-manno-octulosonate pyrophosphorylase
Class: Transferases > Transferring phosphorous-containing groups > Nucleotidyltransferases

Reactions measured:
- CTP + 3-Deoxy-D-manno-octulosonate <-> Diphosphate + CMP-3-deoxy-D-manno-octulosonate